UMP biosynthesis via salvage pathway in Chlamydia pneumoniae (Chlamydophila pneumoniae)

Class: Pyrimidine metabolism

Sub-pathway: UMP from uridine
Step 1 of 1: Uridine kinase, gene udk (CPn_0735), UniProt Q9Z7H0, EC 2.7.1.48
  uridine + ATP = UMP + ADP + H(+) [RHEA:16825]
  cytidine + ATP = CMP + ADP + H(+) [RHEA:24674]
  Location: Cytoplasm
  Evidence for the pathway: by sequence model
